Regulon: PA2896 regulon
Organism: Pseudomonas aeruginosa PAO1
Source: Abasy Atlas
Regulator gene: RNA polymerase sigma factor

Activated targets (1):
- PA2896, RNA polymerase sigma factor: strong evidence

Targets with no stated sign (4):
- PA0167, transcriptional regulator: strong evidence
- bexR (PA2432), bistable expression regulator, BexR: strong evidence
- PA1494, hypothetical protein: strong evidence
- PA0839, transcriptional regulator: strong evidence
